Isomaltosaccharide (cpd12163) in ModelSEED biochemistry

formula C18H32O16, charge 0, mass 342.0; SMILES OC[C@H]1O[C@H](OC[C@H]2O[C@H](OC[C@H]3OC(O)[C@H](O)[C@@H](O)[C@@H]3O)[C@H](O)[C@@H](O)[C@@H]2O)[C@H](O)[C@@H](O)[C@@H]1O; InChIKey FBJQEBRMDXPWNX-FYHZSNTMSA-N

Synonyms: Isomaltotri-itol; O-alpha-D-Glucopyranosyl-(1.6)-O-alpha-D-glucopyranosyl-(1.6)-D-glucose; O-alpha-D-glucopyranosyl-(1.6)-O-alpha-D-glucopyranosyl-(1.6)-D-glucose; alpha-D-glucopyranosyl-(1->6)-alpha-D-glucopyranosyl-(1->6)-D-glucose; isomaltotri-itol; isomaltotriose

KEGG C02695; MetaCyc CPD-13351

Formed in:
- H2O + DEXTRAN <=> Isomaltosaccharide (rxn18007, EC 3.2.1.95)
- Sucrose + Brachiose <=> D-Fructose + Isomaltosaccharide (rxn59541)